Left side:
- tetradecanoyl-CoA [myristoyl-CoA(4−)]: CHEBI:57385; formula C35H58N7O17P3S, charge -4; SMILES CCCCCCCCCCCCCC(=O)SCCNC(=O)CCNC(=O)[C@H](O)C(C)(C)COP(=O)([O-])OP(=O)([O-])OC[C@H]1O[C@@H](n2cnc3c(N)ncnc32)[C@H](O)[C@@H]1OP(=O)([O-])[O-]
- H2O [water]: CHEBI:15377; formula H2O, charge 0; SMILES O
Right side:
- tetradecanoyl-4'-phosphopantetheine [S-tetradecanoyl-4'-phosphopantetheine(2−)]: CHEBI:132017; formula C25H47N2O8PS, charge -2; SMILES CCCCCCCCCCCCCC(=O)SCCNC(=O)CCNC(=O)[C@H](O)C(C)(C)COP(=O)([O-])[O-]
- adenosine 3',5'-bisphosphate [adenosine 3',5'-bismonophosphate(4−)]: CHEBI:58343; formula C10H11N5O10P2, charge -4; SMILES Nc1ncnc2c1ncn2[C@@H]1O[C@H](COP(=O)([O-])[O-])[C@@H](OP(=O)([O-])[O-])[C@H]1O
- 2 x H(+) [hydron]: CHEBI:15378; formula H, charge 1; SMILES [H+]
Reaction SMILES (left to right): CCCCCCCCCCCCCC(=O)SCCNC(=O)CCNC(=O)[C@H](O)C(C)(C)COP(=O)([O-])OP(=O)([O-])OC[C@H]1O[C@@H](N2C=NC3=C2N=CN=C3N)[C@H](O)[C@@H]1OP(=O)([O-])[O-].[H]O[H]>>CCCCCCCCCCCCCC(=O)SCCNC(=O)CCNC(=O)[C@H](O)C(C)(C)COP(=O)([O-])[O-].NC1=NC=NC2=C1N=CN2[C@@H]1O[C@H](COP(=O)([O-])[O-])[C@@H](OP(=O)([O-])[O-])[C@H]1O.[H+].[H+]
Status: approved, chemically balanced.

Enzymes curated in Swiss-Prot (9 proteins, 7 organisms):
- Mus musculus (Mouse): Nudt19, Acyl-coenzyme A diphosphatase NUDT19 (P11930; physiological direction left-to-right; experimental; PMID:16185196); Nudt7, Peroxisomal coenzyme A diphosphatase NUDT7 (Q99P30; physiological direction left-to-right; experimental; PMID:18799520)
- Gallus gallus (Chicken): NUDT19, Acyl-coenzyme A diphosphatase NUDT19 (Q5ZL13; physiological direction left-to-right; by similarity)
- Homo sapiens (Human): NUDT19, Acyl-coenzyme A diphosphatase NUDT19 (A8MXV4; physiological direction left-to-right; by similarity); NUDT7, Peroxisomal coenzyme A diphosphatase NUDT7 (P0C024; physiological direction left-to-right; by similarity)
- Mus caroli (Ryukyu mouse) (Ricefield mouse): Nudt19, Acyl-coenzyme A diphosphatase NUDT19 (Q7M0H3; physiological direction left-to-right; by similarity)
- Mus saxicola (Elliot's brown spiny mouse) (Rock-loving mouse): Nudt19, Acyl-coenzyme A diphosphatase NUDT19 (Q7M0H4; physiological direction left-to-right; by similarity)
- Rattus norvegicus (Rat): Nudt19, Acyl-coenzyme A diphosphatase NUDT19 (Q6AYD9; physiological direction left-to-right; by similarity)
- Xenopus laevis (African clawed frog): nudt19, Acyl-coenzyme A diphosphatase NUDT19 (Q5PQ50; physiological direction left-to-right; by similarity)

Literature: PMID:18799520

These participants make up RHEA:50028: tetradecanoyl-CoA + H2O = tetradecanoyl-4'-phosphopantetheine + adenosine 3',5'-bisphosphate + 2 H(+)
Gene Ontology function: GO:0010945 coenzyme A diphosphatase activity
Specific form of: an acyl-CoA + H2O = an acyl-4'-phosphopantetheine + adenosine 3',5'-bisphosphate + 2 H(+) (RHEA:50044)
